MCI 826
Rattus norvegicus, Comparative Toxicogenomics Database, MeSH C077265

MCI 826 results in decreased activity of protein:
- Alox5 (PMID 2724698)
